Causal activity model. Organism: Homo sapiens.

1. activity of SCO2 [mutant phenotype: PMID 23345593]
   part of: intracellular copper ion homeostasis [PMID 23345593]
2. protein-disulfide reductase activity, enabled by SCO2 [direct assay: PMID 26351686]

Gene products: SCO2

Model: SCO2 Hsap PMID:26351686